Curated chemical-gene interactions, Comparative Toxicogenomics Database (part 3 of 3)
Organism: Rattus norvegicus

- [Diethylnitrosamine co-treated with the compound] results in decreased expression of TGFBR2 mRNA (PMID 8001232)
- [Diethylnitrosamine co-treated with the compound] results in decreased expression of TGFBR2 protein (PMID 8001232)
- [the compound co-treated with Diethylnitrosamine] results in decreased expression of TGFBR2 mRNA (PMID 8565130)
- [Diethylnitrosamine co-treated with the compound] results in decreased expression of TGFBR3 mRNA (PMID 8001232)
- [Diethylnitrosamine co-treated with the compound] results in decreased expression of TGFBR3 protein (PMID 8001232)
- [the compound co-treated with Diethylnitrosamine] results in decreased expression of TGFBR3 mRNA (PMID 8565130)
- [Diethylnitrosamine co-treated with the compound] results in decreased methylation of TMEM100 promoter (PMID 25374375)
- [Diethylnitrosamine co-treated with the compound] results in increased expression of TMEM100 mRNA (PMID 25374375)
- [Diethylnitrosamine co-treated with the compound] results in increased expression of TMEM37 mRNA (PMID 25374375)
- [Diethylnitrosamine co-treated with the compound] results in increased methylation of TMEM37 promoter (PMID 25374375)
- [Diethylnitrosamine co-treated with the compound] results in decreased expression of TMEM70 protein (PMID 27914986)
- [the compound co-treated with Diethylnitrosamine] results in increased expression of TNF protein (PMID 35113675)
- the compound inhibits the reaction [Dietary Fats results in increased expression of TNF mRNA] (PMID 36657701)
- piperlongumine inhibits the reaction [[the compound co-treated with Diethylnitrosamine] results in increased expression of TNF protein] (PMID 35113675)
- 3,4,5,4'-tetramethoxystilbene promotes the reaction [[Diethylnitrosamine co-treated with the compound] results in decreased expression of TNFRSF1A mRNA] (PMID 27048571)
- [Diethylnitrosamine co-treated with the compound] results in decreased expression of TNFRSF1A mRNA (PMID 27048571)
- 3,4,5,4'-tetramethoxystilbene affects the reaction [[Diethylnitrosamine co-treated with the compound] results in increased expression of TNFSF10 mRNA] (PMID 27048571)
- [Diethylnitrosamine co-treated with the compound] results in increased expression of TNFSF10 mRNA (PMID 27048571)
- [3,4,5,4'-tetramethoxystilbene co-treated with Diethylnitrosamine co-treated with the compound] results in decreased expression of TNFSF11 mRNA (PMID 27048571)
- [Diethylnitrosamine co-treated with the compound] results in increased expression of TOMM20 mRNA (PMID 25374375)
- [Diethylnitrosamine co-treated with the compound] results in increased methylation of TOMM20 promoter (PMID 25374375)
- myrtenal inhibits the reaction [[the compound co-treated with Diethylnitrosamine] results in decreased expression of TP53 mRNA] (PMID 22436021)
- myrtenal inhibits the reaction [[the compound co-treated with Diethylnitrosamine] results in decreased expression of TP53 protein] (PMID 22436021)
- [the compound co-treated with Diethylnitrosamine] results in decreased expression of TP53 mRNA (PMID 22436021)
- [the compound co-treated with Diethylnitrosamine] results in decreased expression of TP53 protein (PMID 22436021)
- the compound promotes the reaction [Diethylnitrosamine results in increased expression of TP53 protein] (PMID 11751435)
- [Diethylnitrosamine co-treated with the compound] results in decreased expression of UBE2E2 protein (PMID 27914986)
- [the compound co-treated with Diethylnitrosamine] results in increased expression of UGP2 protein (PMID 20935162)
- the compound results in increased expression of and results in increased activity of UGT1A1 protein (PMID 20932986)
- GW 7647 promotes the reaction [the compound results in increased expression of UGT1A3 mRNA] (PMID 19631232)
- pirinixic acid promotes the reaction [the compound results in increased expression of UGT1A3 mRNA] (PMID 19631232)
- 2-methyl-2H-pyrazole-3-carboxylic acid (2-methyl-4-o-tolylazophenyl)amide inhibits the reaction [the compound promotes the reaction [Benzo(a)pyrene results in increased expression of UGT1A6 mRNA]] (PMID 25489928)
- the compound promotes the reaction [Benzo(a)pyrene results in increased expression of UGT1A6 mRNA] (PMID 25489928)
- 2-methyl-2H-pyrazole-3-carboxylic acid (2-methyl-4-o-tolylazophenyl)amide inhibits the reaction [the compound promotes the reaction [Benzo(a)pyrene results in increased expression of UGT1A8 mRNA]] (PMID 25489928)
- the compound promotes the reaction [Benzo(a)pyrene results in increased expression of UGT1A8 mRNA] (PMID 25489928)
- 2-methyl-2H-pyrazole-3-carboxylic acid (2-methyl-4-o-tolylazophenyl)amide inhibits the reaction [Benzo(a)pyrene promotes the reaction [the compound results in increased expression of UGT1A9 mRNA]] (PMID 25489928)
- 2-methyl-2H-pyrazole-3-carboxylic acid (2-methyl-4-o-tolylazophenyl)amide inhibits the reaction [the compound promotes the reaction [Benzo(a)pyrene results in increased expression of UGT1A9 mRNA]] (PMID 25489928)
- the compound promotes the reaction [Benzo(a)pyrene results in increased expression of UGT1A9 mRNA] (PMID 25489928)
- pirinixic acid promotes the reaction [the compound results in increased expression of UGT1A9 mRNA] (PMID 19631232)
- UGT2B17 protein affects the reaction [the compound results in increased abundance of Ascorbic Acid] (PMID 8263600)
- [Diethylnitrosamine co-treated with the compound] results in decreased expression of VAMP8 mRNA (PMID 25374375)
- [Diethylnitrosamine co-treated with the compound] results in increased methylation of VAMP8 promoter (PMID 25374375)
- [Diethylnitrosamine co-treated with the compound] results in increased expression of VEGFA protein (PMID 28414157)
- myrrh resin analog inhibits the reaction [[Diethylnitrosamine co-treated with the compound] results in increased expression of VEGFA protein] (PMID 28414157)
- Plant Extracts inhibits the reaction [[Diethylnitrosamine co-treated with the compound] results in increased expression of VEGFA protein] (PMID 28414157)
- [the compound co-treated with Diethylnitrosamine] results in increased expression of VIM protein (PMID 20935162)
- [Diethylnitrosamine co-treated with the compound] results in increased expression of WDR37 mRNA (PMID 25374375)
- [Diethylnitrosamine co-treated with the compound] results in increased methylation of WDR37 promoter (PMID 25374375)
- [Diethylnitrosamine co-treated with the compound] results in decreased expression of ZMAT2 mRNA (PMID 25374375)
- [Diethylnitrosamine co-treated with the compound] results in increased methylation of ZMAT2 promoter (PMID 25374375)
- [Diethylnitrosamine co-treated with the compound] results in increased expression of ZMIZ2 mRNA (PMID 25374375)
- [Diethylnitrosamine co-treated with the compound] results in increased methylation of ZMIZ2 promoter (PMID 25374375)

Effects on cell and tissue processes:
- the compound promotes the reaction [EGF protein results in increased activation of protein kinase B activity], in Pancreas, Stem Cells, Cell Line (PMID 27427493)
- [Diethylnitrosamine co-treated with the compound] results in increased alkaline phosphatase activity, in Serum (PMID 28414157)
- myrrh resin analog inhibits the reaction [[Diethylnitrosamine co-treated with the compound] results in increased alkaline phosphatase activity], in Serum (PMID 28414157)
- Plant Extracts inhibits the reaction [[Diethylnitrosamine co-treated with the compound] results in increased alkaline phosphatase activity], in Serum (PMID 28414157)
- the compound results in decreased apoptotic DNA fragmentation, in Hepatocytes, Cells, Cultured (PMID 8640813)
- the compound affects apoptotic process, in Liver, Hepatocytes (PMID 24090815)
- the compound inhibits the reaction [2-Acetylaminofluorene results in increased apoptotic process], in Hepatocytes, Cells, Cultured (PMID 8640813)
- the compound results in increased apoptotic process, in Thalamus (PMID 26865186)
- the compound results in increased apoptotic process, in Nucleus Accumbens (PMID 26865186)
- the compound affects bile acid metabolic process, in Liver (PMID 28495587)
- Melatonin inhibits the reaction [[Phenytoin co-treated with the compound] results in increased cell death], in Hepatocytes (PMID 24493665)
- the compound results in increased cell death, in Hippocampus, Neurons (PMID 19437554)
- [Phenytoin co-treated with the compound] results in increased cell death, in Hepatocytes (PMID 24493665)
- Taurine inhibits the reaction [[Phenytoin co-treated with the compound] results in increased cell death], in Hepatocytes (PMID 24493665)
- [Diethylnitrosamine co-treated with the compound] results in increased cell population proliferation, in Liver (PMID 28414157)
- myrrh resin analog inhibits the reaction [[Diethylnitrosamine co-treated with the compound] results in increased cell population proliferation], in Liver (PMID 28414157)
- the compound affects cell population proliferation, in Liver, Hepatocytes (PMID 24090815)
- the compound affects cell population proliferation, in Liver (PMID 24025784)
- the compound results in decreased cell population proliferation, in Hippocampus, Neurons (PMID 19437554)
- the compound results in increased cell population proliferation, in Hepatocytes (PMID 28495587)
- the compound results in increased cell population proliferation, in Liver (PMID 24157574)
- the compound results in increased cell population proliferation, in Hepatocytes, Cells, Cultured (PMID 39909212)
- Plant Extracts inhibits the reaction [[Diethylnitrosamine co-treated with the compound] results in increased cell population proliferation], in Liver (PMID 28414157)
- [Diethylnitrosamine co-treated with the compound] results in increased cellular response to DNA damage stimulus, in Liver (PMID 27048571)
- the compound affects chemical synaptic transmission, in Dentate Gyrus (PMID 12694808)
- [the compound co-treated with Diethylnitrosamine] affects creatinine metabolic process, in Serum (PMID 35113675)
- [[the compound co-treated with Diethylnitrosamine] affects creatinine metabolic process] which results in increased abundance of Creatinine, in Serum (PMID 35113675)
- piperlongumine inhibits the reaction [[[the compound co-treated with Diethylnitrosamine] affects creatinine metabolic process] which results in increased abundance of Creatinine], in Serum (PMID 35113675)
- the compound affects detection of oxidative stress, in Liver, Microsomes (PMID 24025784)
- the compound results in increased detection of oxidative stress, in Liver (PMID 24486436)
- the compound results in increased DNA biosynthetic process, in Hepatocytes, Cells, Cultured (PMID 29142176)
- the compound results in increased DNA methylation, in Liver (PMID 24157574)
- the compound results in increased DNA replication, in Liver, Hepatocytes (PMID 25145657)
- NR1I3 gene mutant form inhibits the reaction [the compound results in increased DNA synthesis involved in DNA replication], in Liver, Hepatocytes (PMID 29548889)
- NR1I3 gene mutant form inhibits the reaction [the compound results in increased DNA synthesis involved in DNA replication], in Thyroid Gland, Thyroid Epithelial Cells (PMID 29548889)
- NR1I3 gene mutant form inhibits the reaction [the compound results in increased DNA synthesis involved in DNA replication], in Liver, Hepatocytes, Cells, Cultured (PMID 31465819)
- NR1I3 gene mutant form inhibits the reaction [the compound results in increased DNA synthesis involved in DNA replication], in Hepatocytes, Cells, Cultured (PMID 32027962)
- the compound results in increased DNA synthesis involved in DNA replication, in Liver, Hepatocytes (PMID 29548889)
- the compound results in increased DNA synthesis involved in DNA replication, in Thyroid Gland, Thyroid Epithelial Cells (PMID 29548889)
- the compound results in increased DNA synthesis involved in DNA replication, in Liver (PMID 28520973, 31465819)
- the compound results in increased DNA synthesis involved in DNA replication, in Hepatocytes, Cells, Cultured (PMID 29425889, 32027962)
- the compound results in increased DNA synthesis involved in DNA replication, in Liver, Hepatocytes, Cells, Cultured (PMID 31465819)
- the compound results in increased erythromycin metabolic process, in Lymphocytes (PMID 16844145)
- the compound results in increased erythromycin metabolic process, in Liver (PMID 16844145)
- [the compound results in increased erythromycin metabolic process] which results in decreased methylation of Erythromycin, in Lymphocytes (PMID 16844145)
- [the compound results in increased erythromycin metabolic process] which results in decreased methylation of Erythromycin, in Liver (PMID 16844145)
- the compound results in decreased gluconeogenesis, in Hepatocytes (PMID 8665939)
- 3,4,5,4'-tetramethoxystilbene inhibits the reaction [[Diethylnitrosamine co-treated with the compound] results in decreased glutathione biosynthetic process], in Liver (PMID 27048571)
- [Diethylnitrosamine co-treated with the compound] results in decreased glutathione biosynthetic process, in Liver (PMID 27048571, 28414157)
- Melatonin inhibits the reaction [[Phenytoin co-treated with the compound] results in decreased glutathione biosynthetic process], in Hepatocytes (PMID 24493665)
- myrrh resin analog inhibits the reaction [[Diethylnitrosamine co-treated with the compound] results in decreased glutathione biosynthetic process], in Serum (PMID 28414157)
- [Phenytoin co-treated with the compound] results in decreased glutathione biosynthetic process, in Hepatocytes (PMID 24493665)
- Plant Extracts inhibits the reaction [[Diethylnitrosamine co-treated with the compound] results in decreased glutathione biosynthetic process], in Liver (PMID 28414157)
- Taurine inhibits the reaction [[Phenytoin co-treated with the compound] results in decreased glutathione biosynthetic process], in Hepatocytes (PMID 24493665)
- the compound inhibits the reaction [[Strychnine affects glutathione metabolic process] which results in increased abundance of Glutathione], in Corpus Striatum (PMID 35358606)
- the compound inhibits the reaction [[Strychnine affects glutathione metabolic process] which results in increased abundance of Glutathione], in Cerebral Cortex (PMID 35358606)
- [Strychnine co-treated with the compound] affects glutathione metabolic process, in Hippocampus (PMID 35358606)
- [[Strychnine co-treated with the compound] affects glutathione metabolic process] which results in decreased abundance of Glutathione, in Hippocampus (PMID 35358606)
- 3,4,5,4'-tetramethoxystilbene affects the reaction [[Diethylnitrosamine co-treated with the compound] results in decreased glutathione peroxidase activity], in Liver (PMID 27048571)
- [Diethylnitrosamine co-treated with the compound] results in decreased glutathione peroxidase activity, in Liver (PMID 27048571, 28414157)
- myrrh resin analog inhibits the reaction [[Diethylnitrosamine co-treated with the compound] results in decreased glutathione peroxidase activity], in Serum (PMID 28414157)
- Plant Extracts inhibits the reaction [[Diethylnitrosamine co-treated with the compound] results in decreased glutathione peroxidase activity], in Liver (PMID 28414157)
- [Diethylnitrosamine co-treated with the compound] results in decreased glutathione transferase activity, in Liver (PMID 27048571, 28414157)
- myrrh resin analog inhibits the reaction [[Diethylnitrosamine co-treated with the compound] results in decreased glutathione transferase activity], in Serum (PMID 28414157)
- the compound results in increased glutathione transferase activity, in Liver (PMID 9794803)
- the compound results in increased glutathione transferase activity, in Microsomes, Liver (PMID 19788401)
- [the compound results in increased glutathione transferase activity] which results in increased abundance of 1-chloro-2,4-dinitrobenzene-glutathione conjugate, in Liver (PMID 9794803)
- [the compound results in increased glutathione transferase activity] which results in increased metabolism of Ethylene Dibromide, in Liver (PMID 9794803)
- [the compound results in increased glutathione transferase activity] which results in increased metabolism of Methylene Chloride, in Liver (PMID 9794803)
- Plant Extracts inhibits the reaction [[Diethylnitrosamine co-treated with the compound] results in decreased glutathione transferase activity], in Liver (PMID 28414157)
- sanguinarine inhibits the reaction [the compound results in increased glutathione transferase activity], in Microsomes, Liver (PMID 19788401)
- [the compound co-treated with Diethylnitrosamine] affects heme metabolic process, in Liver (PMID 35113675)
- [[the compound co-treated with Diethylnitrosamine] affects heme metabolic process] which results in increased abundance of Bilirubin, in Liver (PMID 35113675)
- piperlongumine inhibits the reaction [[[the compound co-treated with Diethylnitrosamine] affects heme metabolic process] which results in increased abundance of Bilirubin], in Liver (PMID 35113675)
- the compound results in increased histone H3-K18 acetylation, in Liver (PMID 28495587)
- the compound results in increased histone H3-K4 trimethylation, in Liver (PMID 28495587)
- [Diethylnitrosamine co-treated with the compound] results in increased L-aspartate:2-oxoglutarate aminotransferase activity, in Serum (PMID 28414157)
- myrrh resin analog inhibits the reaction [[Diethylnitrosamine co-treated with the compound] results in increased L-aspartate:2-oxoglutarate aminotransferase activity], in Serum (PMID 28414157)
- Plant Extracts inhibits the reaction [[Diethylnitrosamine co-treated with the compound] results in increased L-aspartate:2-oxoglutarate aminotransferase activity], in Serum (PMID 28414157)
- 3,4,5,4'-tetramethoxystilbene inhibits the reaction [[Diethylnitrosamine co-treated with the compound] results in increased lipid catabolic process], in Liver (PMID 27048571)
- [Diethylnitrosamine co-treated with the compound] results in increased lipid catabolic process, in Liver (PMID 27048571, 28414157)
- myrrh resin analog inhibits the reaction [[Diethylnitrosamine co-treated with the compound] results in increased lipid catabolic process], in Serum (PMID 28414157)
- [the compound co-treated with Diethylnitrosamine] affects lipid catabolic process, in Liver (PMID 35113675)
- [[the compound co-treated with Diethylnitrosamine] affects lipid catabolic process] which results in increased abundance of Malondialdehyde, in Liver (PMID 35113675)
- the compound inhibits the reaction [[Strychnine affects lipid catabolic process] which results in increased abundance of Malondialdehyde], in Corpus Striatum (PMID 35358606)
- the compound inhibits the reaction [[Strychnine affects lipid catabolic process] which results in increased abundance of Malondialdehyde], in Cerebral Cortex (PMID 35358606)
- piperlongumine inhibits the reaction [[[the compound co-treated with Diethylnitrosamine] affects lipid catabolic process] which results in increased abundance of Malondialdehyde], in Liver (PMID 35113675)
- Plant Extracts inhibits the reaction [[Diethylnitrosamine co-treated with the compound] results in increased lipid catabolic process], in Liver (PMID 28414157)
- [Strychnine co-treated with the compound] affects lipid catabolic process, in Hippocampus (PMID 35358606)
- [[Strychnine co-treated with the compound] affects lipid catabolic process] which results in decreased abundance of Malondialdehyde, in Hippocampus (PMID 35358606)
- the compound promotes the reaction [Halothane results in increased membrane lipid catabolic process], in Liver (PMID 8638846)
- the compound promotes the reaction [Halothane results in increased membrane lipid catabolic process], in Plasma (PMID 8638846)
- the compound results in increased membrane lipid catabolic process, in Liver (PMID 10817630)
- [Diethylnitrosamine co-treated with the compound] results in increased nitric oxide biosynthetic process, in Liver (PMID 28414157)
- myrrh resin analog inhibits the reaction [[Diethylnitrosamine co-treated with the compound] results in increased nitric oxide biosynthetic process], in Serum (PMID 28414157)
- Plant Extracts inhibits the reaction [[Diethylnitrosamine co-treated with the compound] results in increased nitric oxide biosynthetic process], in Liver (PMID 28414157)
- the compound results in increased oxidoreductase activity, acting on paired donors, with incorporation or reduction of molecular oxygen, reduced flavin or flavoprotein as one donor, and incorporation of one atom of oxygen, in Hepatocytes, Cells, Cultured (PMID 29425889)
- the compound promotes the reaction [9-methoxy-N(2)-methylellipticinium results in increased positive regulation of cell death], in Brain (PMID 9215992)
- the compound results in increased positive regulation of cell growth, in Liver, Hepatocytes (PMID 31465819)
- the compound results in increased positive regulation of cell population proliferation, in Liver, Hepatocytes (PMID 24449422, 29244179)
- the compound results in increased positive regulation of neuron death, in Gyrus Cinguli (PMID 30633929)
- the compound results in increased positive regulation of neuron death, in Motor Cortex (PMID 30633929)
- the compound results in increased positive regulation of neuron death, in Somatosensory Cortex (PMID 30633929)
- the compound results in increased positive regulation of neuron death, in Corpus Striatum (PMID 30633929)
- the compound results in increased positive regulation of neuron death, in Septum Pellucidum (PMID 30633929)
- the compound results in increased positive regulation of neuron death, in Lateral Thalamic Nuclei (PMID 30633929)
- NR1I3 gene mutant form inhibits the reaction [the compound results in increased positive regulation of organ growth], in Liver (PMID 29548889)
- the compound results in increased positive regulation of organ growth, in Liver (PMID 29548889, 31465819)
- [Dehydroepiandrosterone Sulfate co-treated with the compound] results in increased positive regulation of peroxisome organization, in Liver (PMID 25786523)
- the compound results in increased positive regulation of protein import into nucleus, in Liver (PMID 31465819)
- [the compound results in increased positive regulation of protein import into nucleus] which affects the localization of NR1I3 protein, in Liver (PMID 31465819)
- the compound results in increased protein glucuronidation, in Hepatocytes, Cells, Cultured (PMID 36549901)
- [the compound results in increased protein glucuronidation] which results in increased glucuronidation of Thyroxine, in Hepatocytes, Cells, Cultured (PMID 36549901)
- 3,4,5,4'-tetramethoxystilbene inhibits the reaction [[Diethylnitrosamine co-treated with the compound] results in increased protein oxidation], in Liver (PMID 27048571)
- [Diethylnitrosamine co-treated with the compound] results in increased protein oxidation, in Liver (PMID 27048571)
- [Orphenadrine co-treated with the compound] affects reactive oxygen species metabolic process, in Liver, Microsomes (PMID 23665940)
- the compound affects reactive oxygen species metabolic process, in Liver, Microsomes (PMID 23665940, 24025784)
- the compound inhibits the reaction [[Strychnine affects reactive oxygen species metabolic process] which results in increased abundance of Reactive Oxygen Species], in Corpus Striatum (PMID 35358606)
- the compound inhibits the reaction [[Strychnine affects reactive oxygen species metabolic process] which results in increased abundance of Reactive Oxygen Species], in Cerebral Cortex (PMID 35358606)
- [Phenytoin co-treated with the compound] results in increased reactive oxygen species metabolic process, in Hepatocytes (PMID 24493665)
- Piperonyl Butoxide affects the reaction [the compound affects reactive oxygen species metabolic process], in Liver, Microsomes (PMID 24025784)
- Proadifen inhibits the reaction [[Orphenadrine co-treated with the compound] affects reactive oxygen species metabolic process], in Liver, Microsomes (PMID 23665940)
- Proadifen inhibits the reaction [the compound affects reactive oxygen species metabolic process], in Liver, Microsomes (PMID 23665940, 24025784)
- Proadifen inhibits the reaction [Piperonyl Butoxide affects the reaction [the compound affects reactive oxygen species metabolic process]], in Liver, Microsomes (PMID 24025784)
- [Strychnine co-treated with the compound] affects reactive oxygen species metabolic process, in Hippocampus (PMID 35358606)
- [[Strychnine co-treated with the compound] affects reactive oxygen species metabolic process] which results in decreased abundance of Reactive Oxygen Species, in Hippocampus (PMID 35358606)
- the compound affects regulation of ATP biosynthetic process, in Hepatocytes (PMID 32027962)
- the compound results in increased regulation of cell size, in Hepatocytes (PMID 3426617)
- Melatonin inhibits the reaction [[Phenytoin co-treated with the compound] affects regulation of mitochondrial membrane potential], in Hepatocytes (PMID 24493665)
- [Phenytoin co-treated with the compound] affects regulation of mitochondrial membrane potential, in Hepatocytes (PMID 24493665)
- Taurine inhibits the reaction [[Phenytoin co-treated with the compound] affects regulation of mitochondrial membrane potential], in Hepatocytes (PMID 24493665)
- the compound results in increased regulation of organ growth, in Liver (PMID 9121950)
- the compound inhibits the reaction [Hexachlorocyclohexane results in increased response to oxidative stress], in Liver (PMID 10817630)
- 3,4,5,4'-tetramethoxystilbene promotes the reaction [[Diethylnitrosamine co-treated with the compound] results in decreased superoxide dismutase activity], in Liver (PMID 27048571)
- [Diethylnitrosamine co-treated with the compound] results in decreased superoxide dismutase activity, in Liver (PMID 27048571, 28414157)
- myrrh resin analog inhibits the reaction [[Diethylnitrosamine co-treated with the compound] results in decreased superoxide dismutase activity], in Serum (PMID 28414157)
- Plant Extracts inhibits the reaction [[Diethylnitrosamine co-treated with the compound] results in decreased superoxide dismutase activity], in Liver (PMID 28414157)
- the compound results in decreased testosterone biosynthetic process, in Serum (PMID 31270302)
- the compound affects thyroid hormone metabolic process, in Hepatocytes, Cells, Cultured (PMID 39909212)
- [the compound affects thyroid hormone metabolic process] which results in increased secretion of Thyroxine, in Hepatocytes, Cells, Cultured (PMID 39909212)
- [the compound affects thyroid hormone metabolic process] which results in increased secretion of thyroxine glucuronide, in Hepatocytes, Cells, Cultured (PMID 39909212)
- [2,4-Dinitrophenol results in increased uptake of the compound] which results in decreased transepithelial transport, in Brain, Microvessels, Endothelial Cells, Cells, Cultured (PMID 18063342)
- [Cyclosporine results in increased uptake of the compound] which results in decreased transepithelial transport, in Brain, Microvessels, Endothelial Cells, Cells, Cultured (PMID 18063342)
- [Ketoconazole results in increased uptake of the compound] which results in decreased transepithelial transport, in Brain, Microvessels, Endothelial Cells, Cells, Cultured (PMID 18063342)
- [the compound co-treated with Diethylnitrosamine] affects urea metabolic process, in Serum (PMID 35113675)
- [[the compound co-treated with Diethylnitrosamine] affects urea metabolic process] which results in increased abundance of Urea, in Serum (PMID 35113675)
- piperlongumine inhibits the reaction [[[the compound co-treated with Diethylnitrosamine] affects urea metabolic process] which results in increased abundance of Urea], in Serum (PMID 35113675)
- the compound results in increased xenobiotic catabolic process, in Liver, Microsomes (PMID 7483660, 9817083, 9929512)
- [the compound results in increased xenobiotic catabolic process] which results in increased degradation of 3,5,5-trimethylhexanoylferrocene, in Liver, Microsomes (PMID 9929512)
- [[the compound results in increased xenobiotic catabolic process] which results in increased degradation of 3,5,5-trimethylhexanoylferrocene] which results in increased abundance of Iron, in Liver, Microsomes (PMID 9929512)
- [the compound results in increased xenobiotic catabolic process] which results in increased metabolism of benzyloxyresorufin, in Liver, Microsomes (PMID 9929512)
- [the compound results in increased xenobiotic catabolic process] which results in increased metabolism of hydrazine, in Liver, Microsomes (PMID 7483660)
- [the compound results in increased xenobiotic catabolic process] which results in increased metabolism of nonylphenol, in Liver, Microsomes (PMID 9817083)
- [the compound results in increased xenobiotic catabolic process] which results in increased metabolism of phenoxazinone analog, in Liver, Microsomes (PMID 9929512)
- the compound results in increased xenobiotic metabolic process, in Tissues (PMID 6135573)
- [the compound results in increased xenobiotic metabolic process] which results in decreased abundance of 3-methyl-s-triazolo(3,4-a)phthalazine, in Urine (PMID 6135573)

Compound: Phenobarbital (MeSH D010634)
